Organism: Homo sapiens
Category: Metabolite Pathway / Drug Action

Compounds and other labels in the diagram:
Meropenem

Pathway: Meropenem Drug Metabolism Action Pathway (SMP0143203, PW144871)